Organism: Oceanobacillus iheyensis (strain DSM 14371 / CIP 107618 / JCM 11309 / KCTC 3954 / HTE831)

Sub-pathway: N-acetyl-alpha-D-glucosamine 1-phosphate from alpha-D-glucosamine 6-phosphate (route II)
Step 2 of 2: Bifunctional protein GlmU, gene glmU (OB0058), UniProt Q8CXP9, EC 2.7.7.23, 2.3.1.157
  alpha-D-glucosamine 1-phosphate + acetyl-CoA = N-acetyl-alpha-D-glucosamine 1-phosphate + CoA + H(+) [RHEA:13725]
  N-acetyl-alpha-D-glucosamine 1-phosphate + UTP + H(+) = UDP-N-acetyl-alpha-D-glucosamine + diphosphate [RHEA:13509]
  Cofactors: Mg(2+)
  Location: Cytoplasm
  Evidence for the pathway: by sequence model

Sub-pathway: UDP-N-acetyl-alpha-D-glucosamine from N-acetyl-alpha-D-glucosamine 1-phosphate
Step 1 of 1: Bifunctional protein GlmU, gene glmU (OB0058), UniProt Q8CXP9, EC 2.7.7.23, 2.3.1.157
  alpha-D-glucosamine 1-phosphate + acetyl-CoA = N-acetyl-alpha-D-glucosamine 1-phosphate + CoA + H(+) [RHEA:13725]
  N-acetyl-alpha-D-glucosamine 1-phosphate + UTP + H(+) = UDP-N-acetyl-alpha-D-glucosamine + diphosphate [RHEA:13509]
  Cofactors: Mg(2+)
  Location: Cytoplasm
  Evidence for the pathway: by sequence model

Pathway: UDP-N-acetyl-alpha-D-glucosamine biosynthesis (nucleotide-sugar biosynthesis) in Oceanobacillus iheyensis (strain DSM 14371 / CIP 107618 / JCM 11309 / KCTC 3954 / HTE831).
